microRNA: hsa-miR-382-5p
Species: Homo sapiens
Database: DIANA-TarBase

Experimentally supported targets (107):
- AMOTL2 (angiomotin like 2)
- ANKRD17 (ankyrin repeat domain 17)
- AP3D1 (adaptor related protein complex 3 subunit delta 1)
- ARID5B (AT-rich interaction domain 5B)
- ARMCX3 (armadillo repeat containing X-linked 3)
- ARRDC4 (arrestin domain containing 4)
- ASCC3 (activating signal cointegrator 1 complex subunit 3)
- ATAD2 (ATPase family AAA domain containing 2)
- ATP5F1A (ATP synthase F1 subunit alpha)
- BDNF (brain derived neurotrophic factor)
- CANX (calnexin)
- CAPNS1 (calpain small subunit 1)
- CASP3 (caspase 3)
- CCDC30 (coiled-coil domain containing 30)
- CD55 (CD55 molecule (Cromer blood group))
- CFL1 (cofilin 1)
- CHP1 (calcineurin like EF-hand protein 1)
- CNTRL (centriolin)
- COL1A1 (collagen type I alpha 1 chain)
- COPS6 (COP9 signalosome subunit 6)
- CSNK1E (casein kinase 1 epsilon)
- DAD1 (defender against cell death 1)
- DCAF7 (DDB1 and CUL4 associated factor 7)
- DDI2 (DDI proteasomal shuttling factor 2)
- DICER1 (dicer 1, ribonuclease III)
- DIMT1 (DIM1 rRNA methyltransferase and ribosome maturation factor)
- DST (dystonin)
- ECE1 (endothelin converting enzyme 1)
- EEF1A1 (eukaryotic translation elongation factor 1 alpha 1)
- EHD1 (EH domain containing 1)
- EIF4G2 (eukaryotic translation initiation factor 4 gamma 2)
- ELOVL1 (ELOVL fatty acid elongase 1)
- ERO1A (endoplasmic reticulum oxidoreductase 1 alpha)
- FGF5 (fibroblast growth factor 5)
- GALNT2 (polypeptide N-acetylgalactosaminyltransferase 2)
- GHITM (growth hormone inducible transmembrane protein)
- GOLIM4 (golgi integral membrane protein 4)
- HLA-B (major histocompatibility complex, class I, B)
- HLA-C (major histocompatibility complex, class I, C)
- ICE1 (interactor of little elongation complex ELL subunit 1)
- IL6ST (interleukin 6 cytokine family signal transducer)
- ITSN2 (intersectin 2)
- KCNK5 (potassium two pore domain channel subfamily K member 5)
- KDM5A (lysine demethylase 5A)
- KLF9 (KLF transcription factor 9)
- LAMP1 (lysosome associated membrane protein 1)
- LBR (lamin B receptor)
- LRIG1 (leucine rich repeats and immunoglobulin like domains 1)
- LRRC8A (leucine rich repeat containing 8 VRAC subunit A)
- MARCKSL1 (MARCKS like 1)
- MORF4L2 (mortality factor 4 like 2)
- MTPN (myotrophin)
- MYC (MYC proto-oncogene, bHLH transcription factor)
- MYD88 (MYD88 innate immune signal transduction adaptor)
- MYL9 (myosin light chain 9)
- NF1 (neurofibromin 1)
- P4HB (prolyl 4-hydroxylase subunit beta)
- PABIR1 (PP2A Aalpha (PPP2R1A) and B55A (PPP2R2A) interacting phosphatase regulator 1)
- PABPC1L (poly(A) binding protein cytoplasmic 1 like)
- PHC3 (polyhomeotic homolog 3)
- PHLPP2 (PH domain and leucine rich repeat protein phosphatase 2)
- PNLIPRP1 (pancreatic lipase related protein 1)
- POLG2 (DNA polymerase gamma 2, accessory subunit)
- PRNP (prion protein (Kanno blood group))
- PRPF8 (pre-mRNA processing factor 8)
- RAB11FIP1 (RAB11 family interacting protein 1)
- RBM25 (RNA binding motif protein 25)
- RBM39 (RNA binding motif protein 39)
- RNF24 (ring finger protein 24)
- RPS4X (ribosomal protein S4 X-linked)
- RSL24D1 (ribosomal L24 domain containing 1)
- SAR1B (secretion associated Ras related GTPase 1B)
- SENP5 (SUMO specific peptidase 5)
- SERPINB2 (serpin family B member 2)
- SGK1 (serum/glucocorticoid regulated kinase 1)
- SH3PXD2A (SH3 and PX domains 2A)
- SMARCAD1 (SNF2 related chromatin remodeling ATPase with DExD box 1)
- SOCS5 (suppressor of cytokine signaling 5)
- SOD2 (superoxide dismutase 2)
- SPATA13 (spermatogenesis associated 13)
- SSR2 (signal sequence receptor subunit 2)
- TAOK1 (TAO kinase 1)
- TENT5A (terminal nucleotidyltransferase 5A)
- TIPARP (TCDD inducible poly(ADP-ribose) polymerase)
- TMEM123 (transmembrane protein 123)
- TOP1 (DNA topoisomerase I)
- TRAPPC13 (trafficking protein particle complex subunit 13)
- TRIM25 (tripartite motif containing 25)
- TRIO (trio Rho guanine nucleotide exchange factor)
- TRIP12 (thyroid hormone receptor interactor 12)
- TRPC4AP (transient receptor potential cation channel subfamily C member 4 associated protein)
- TSC2 (TSC complex subunit 2)
- TSPYL2 (TSPY like 2)
- UBAP2 (ubiquitin associated protein 2)
- UBR4 (ubiquitin protein ligase E3 component n-recognin 4)
- VWA5A (von Willebrand factor A domain containing 5A)
- WDR11 (WD repeat domain 11)
- WRNIP1 (WRN helicase interacting protein 1)
- WSB2 (WD repeat and SOCS box containing 2)
- XAB2 (XPA binding protein 2)
- YTHDF3 (YTH N6-methyladenosine RNA binding protein F3)
- ZBTB38 (zinc finger and BTB domain containing 38)
- ZC3H11A (zinc finger CCCH-type containing 11A)
- ZFP36L2 (ZFP36 like 2 zinc finger CCCH-type)
- ZMYND8 (zinc finger MYND-type containing 8)
- ZNF292 (zinc finger protein 292)
- ZNF507 (zinc finger protein 507)
